MNXR96523: 7-carboxy-7-deazaguanine synthase

Reaction: 5'-deoxyadenosine + 2 Flavodoxin semi oxidized + NH4(+) + 7-carboxy-7-carbaguanine + L-methionine = S-adenosyl-L-methionine + 6-carboxy-5,6,7,8-tetrahydropterin + 2 Flavodoxin reduced
Not balanced or not checked.
Compounds:
- 5'-deoxyadenosine (MNXM1103313; chebi:17319), C10H13N5O3, charge 0, SMILES C[C@H]1O[C@@H](N2C=NC3=C2N=CN=C3N)[C@H](O)[C@@H]1O
- Flavodoxin semi oxidized (MNXM145809; biggM:flxso)
- NH4(+) (MNXM729302; chebi:28938), H4N, charge 1, SMILES [H][N+]([H])([H])[H]
- 7-carboxy-7-carbaguanine (MNXM737298; chebi:61036), C7H5N4O3, charge -1, SMILES NC1=NC2=C(C(=O)N1)C(C(=O)[O-])=CN2
- L-methionine (MNXM738804; chebi:57844), C5H11NO2S, charge 0, SMILES CSCC[C@H]([NH3+])C(=O)[O-]
- S-adenosyl-L-methionine (MNXM1363767; chebi:59789), C15H23N6O5S, charge 1, SMILES C[S+](CC[C@H]([NH3+])C(=O)[O-])C[C@H]1O[C@@H](N2C=NC3=C2N=CN=C3N)[C@H](O)[C@@H]1O
- 6-carboxy-5,6,7,8-tetrahydropterin (MNXM3194; chebi:61032), C7H8N5O3, charge -1, SMILES NC1=NC2=C(NC(C(=O)[O-])CN2)C(=O)N1
- Flavodoxin reduced (MNXM6271; biggM:flxr)

The same reaction in each source database:
- BiGG CDGS1 (7-carboxy-7-deazaguanine synthase): 7-deaza-7-carboxyguanine + 5'-Deoxyadenosine + 2 Flavodoxin semi oxidized + L-Methionine + Ammonium = S-Adenosyl-L-methionine + 6-carboxy-5,6,7,8-tetrahydropterin + 2 Flavodoxin reduced + 2 H+
